MNXR200506: reaction in the MetaNetX namespace

Reaction: enterobacterial common antigen + phosphatidylglycerol 12:0 + H2O = di-trans,octa-cis-undecaprenyl diphosphate + enterobacterial common antigen-phosphatidylglycerol + glycerol
Not balanced or not checked.
EC numbers: 2.4.1

The same reaction in each source database:
- MetaCyc RXN-24050: enterobacterial common antigen + a phosphatidylglycerol + H2O => enterobacterial common antigen-phosphatidylglycerol + glycerol + di-trans,octa-cis-undecaprenyl diphosphate + H+
